limonene degradation IV (anaerobic) (MetaCyc pathway; reactions matched in BKMS-react)

- alcohol dehydrogenase (EC 1.1.1.1) [Homo sapiens ADH1A, ADH1B, ADH1C, ADH6, ADH7, ADH5; Mus musculus Adh1, Adh7, Adh5; Saccharomyces cerevisiae S288C ADH1, ADH2, ADH3, ADH4, ADH5, SFA1; Escherichia coli K-12 yiaY, adhE, adhP, eutG, frmA; Arabidopsis thaliana ADH1, At1g22430, At1g22440, At1g32780, At1g64710, At4g22110, At5g24760, At5g42250, ADH2]; perillyl-alcohol dehydrogenase (EC 1.1.1.144); geraniol dehydrogenase (NAD+) (EC 1.1.1.347); aryl-alcohol dehydrogenase (EC 1.1.1.90) [Homo sapiens ADH1B, ADH1C]; (S)-limonene 6-monooxygenase (EC 1.14.14.51) [Homo sapiens CYP2C9, CYP2C19]: perillyl alcohol + NAD+ = perillyl aldehyde + NADH + H+
   note: natural substrates
   ids: KEGG R03945; MetaCyc PERILLYL-ALCOHOL-DEHYDROGENASE-RXN,RXN-20140; BRENDA BR29210,BS257291,BS425213
- limonene dehydrogenase (EC 1.17.99.8): (S)-limonene + H2O + acceptor = (-)-perillyl alcohol + reduced acceptor
   note: natural substrates, generic
   ids: MetaCyc RXN-20138,RXN-20143; BRENDA BR53026
- benzaldehyde dehydrogenase (NAD+) (EC 1.2.1.28) [Homo sapiens ALDH1A1, ALDH1B1, ALDH3A1, ALDH3B1; Mus musculus Aldh1a1, Aldh1b1, Aldh3a1, Aldh3b1; Bacillus subtilis subsp. subtilis str. 168 yfmT]; aldehyde dehydrogenase (NAD+) (EC 1.2.1.3) [Homo sapiens ALDH1A1, ALDH1B1, ALDH3A2, ALDH3B2, ALDH7A1, ALDH9A1, ALDH2; Mus musculus Aldh1a1, Aldh1a7, Aldh1b1, Aldh3a2, Aldh3b2, Aldh3b3, Aldh7a1, Aldh9a1, Aldh2; Saccharomyces cerevisiae S288C ALD2, ALD3, HFD1; Arabidopsis thaliana ALDH22A1, ALDH2B4, ALDH2B7, ALDH2C4, ALDH3F1, ALDH3H1, ALDH3I1, ALDH7B4; Bacillus subtilis subsp. subtilis str. 168 ywdH, aldX, dhaS, aldY]: perillaldehyde + NAD+ + H2O = perillic acid + NADH
   note: natural substrates
   ids: KEGG R06366; MetaCyc RXN-14280; BRENDA BS258079
-  (EC 6.2.1);  (EC 6.2.1.M31): ATP + perillate + coenzyme A = perillyl-CoA + AMP + diphosphate
   note: perillyl-CoA synthetase   see R06367; natural substrates
   ids: KEGG R06368; MetaCyc RXN-20141
-  (EC 4.2.1): Perillyl-CoA + H2O <=> 2-Hydroxy-4-isopropenylcyclohexane-1-carboxyl-CoA
   note: perillyl-CoA hydratase; natural substrates
   ids: KEGG R06369; MetaCyc RXN-20142
-  (EC 1.1.1): 2-hydroxy-4-isopropenylcyclohexane-1-carboxyl-CoA + NAD+ = 2-oxo-4-Isopropenylcyclohexane-1-carboxyl-CoA + NADH + H+
   note: natural substrates
   ids: MetaCyc RXN-20144
-  (EC 3.7.1): 2-oxo-4-Isopropenylcyclohexane-1-carboxyl-CoA + H2O = 4-(isopropenyl)pimeloyl-CoA + H+
   note: natural substrates
   ids: MetaCyc RXN-20145
Gene names in square brackets are Swiss-Prot proteins with that EC number.